SynGO synapse annotation of Mdm2
Organism: Rattus norvegicus
Type: Gene Ontology causal activity model
Rationale: "PSD-95 (DLG4) interacts with and is ubiquitinated by the E3 ligase Mdm2. In response to NMDA receptor activation, PSD-95 is ubiquitinated and rapidly removed from synaptic sites by proteasome-dependent degradation. Mutations that block PSD-95 ubiquitination prevent NMDA-induced AMPA receptor endocytosis." Figure 2: NMDA treatment causes ubiquitination of PSD-95 that depends on a PEST motif. Figure 3: reverse-IP in synaptic plasma membrane extracts shows interaction between PSD-95 and Mdm2, a Ubiquitin E3 Ligase. Confocal imaging of cultured hippocampal neurons shows Mdm2 localized to synapses. Figure 4: Mdm2 ubiquitinates PSD-95 and regulates its expression levels and this depends on the PSD-95 PEST motif. Further, authors show that the proteasome regulates PSD-95 degradation and ubiquitination of PSD-95 via its PEST motif regulates endocytosis of AMPA receptors (Fig. 5, 6). This is a presumed consequence of Mdm2 ubiquitinating PSD-95.. Experimental description: M&M: "Dissociated Hippocampal Neuron Culture - All rats were housed either in the Brown University Animal Care Facility or Vollum Institute Animal Care Facility, and all procedures were approved by institutional animal care and use committees. The hippocampus was removed from P0-P2 rats"
Gene products: Mdm2

Annotated activities:
1. activity of Mdm2 [cell-based assay, confocal microscopy, direct assay, immunodetection assay, over expression analysis, pharmacological assay: PMID 14642282]
   part of: regulation of postsynaptic neurotransmitter receptor internalization (occurs in glutamatergic synapse (part of hippocampal formation)) [PMID 14642282]